Reaction: NAD+ + 1-Hexadecanol <-> NADH + H+ + 16-Hexadecanal (SABIO-RK)
Pathways: Fatty acid metabolism
KEGG Reaction: R02462